MNXR193393: acetyl-CoA C-acyltransferase

Reaction: platensicyl-CoA + propanoyl-CoA = 3-oxo-homoplatensic-CoA + CoA
Mass and charge balanced.
Compounds:
- platensicyl-CoA (MNXM1132432; metacycM:CPD-23574), C38H52N7O19P3S, charge -4, SMILES CC(C)(COP(=O)([O-])OP(=O)([O-])OC[C@H]1O[C@@H](N2C=NC3=C2N=CN=C3N)[C@H](O)[C@@H]1OP(=O)([O-])[O-])[C@@H](O)C(=O)NCCC(=O)NCCSC(=O)CC[C@]1(C)C(=O)C=C[C@]23C[C@H]4C[C@H](O[C@@]4(C)C2)[C@H]31
- propanoyl-CoA (MNXM1364266; chebi:57392), C24H36N7O17P3S, charge -4, SMILES CCC(=O)SCCNC(=O)CCNC(=O)[C@H](O)C(C)(C)COP(=O)([O-])OP(=O)([O-])OC[C@H]1O[C@@H](N2C=NC3=C2N=CN=C3N)[C@H](O)[C@@H]1OP(=O)([O-])[O-]
- 3-oxo-homoplatensic-CoA (MNXM1132462; metacycM:CPD-23613), C41H56N7O20P3S, charge -4, SMILES CC(C(=O)CC[C@]1(C)C(=O)C=C[C@]23C[C@H]4C[C@H](O[C@@]4(C)C2)[C@H]31)C(=O)SCCNC(=O)CCNC(=O)[C@H](O)C(C)(C)COP(=O)([O-])OP(=O)([O-])OC[C@H]1O[C@@H](N2C=NC3=C2N=CN=C3N)[C@H](O)[C@@H]1OP(=O)([O-])[O-]
- CoA (MNXM727276; chebi:57287), C21H32N7O16P3S, charge -4, SMILES CC(C)(COP(=O)([O-])OP(=O)([O-])OC[C@H]1O[C@@H](N2C=NC3=C2N=CN=C3N)[C@H](O)[C@@H]1OP(=O)([O-])[O-])[C@@H](O)C(=O)NCCC(=O)NCCS
EC numbers: 2.3.1.16 (acetyl-CoA C-acyltransferase)

The same reaction in each source database:
- MetaCyc RXN-21761: platensicyl-CoA + propanoyl-CoA <= 3-oxo-homoplatensic-CoA + coenzyme A
